# MYOZ2 mutation
KEGG variant 51778v1, Homo sapiens
Type: Loss of function
Gene: MYOZ2  myozenin-2 isoform 1

[Variations]
  mutations; OmimVar: 605602

[Networks]
  Cytoskeleton in muscle cells (nt06539)

[Diseases]
  Hypertrophic cardiomyopathy (H00292)

[References]
  Duboscq-Bidot L et al. Mutations in the Z-band protein myopalladin gene and idiopathic dilated cardiomyopathy. Cardiovasc Res 77:118-25 (2008) PMID:18006477
